Organism: Pseudoalteromonas translucida (strain TAC 125)

Sub-pathway: pyridoxal 5'-phosphate from pyridoxamine 5'-phosphate
Step 1 of 1: Pyridoxine/pyridoxamine 5'-phosphate oxidase, gene pdxH (PSHAa0658), UniProt Q3IDP4, EC 1.4.3.5
  pyridoxamine 5'-phosphate + O2 + H2O = pyridoxal 5'-phosphate + H2O2 + NH4(+) [RHEA:15817]
  pyridoxine 5'-phosphate + O2 = pyridoxal 5'-phosphate + H2O2 [RHEA:15149]
  Cofactors: FMN
  Evidence for the pathway: by sequence model

Sub-pathway: pyridoxal 5'-phosphate from pyridoxine 5'-phosphate
Step 1 of 1: Pyridoxine/pyridoxamine 5'-phosphate oxidase, gene pdxH (PSHAa0658), UniProt Q3IDP4, EC 1.4.3.5
  pyridoxamine 5'-phosphate + O2 + H2O = pyridoxal 5'-phosphate + H2O2 + NH4(+) [RHEA:15817]
  pyridoxine 5'-phosphate + O2 = pyridoxal 5'-phosphate + H2O2 [RHEA:15149]
  Cofactors: FMN
  Function: Catalyzes the oxidation of either pyridoxine 5'-phosphate (PNP) or pyridoxamine 5'-phosphate (PMP) into pyridoxal 5'-phosphate (PLP).
  Evidence for the pathway: by sequence model

Pathway: pyridoxal 5'-phosphate salvage (cofactor metabolism) in Pseudoalteromonas translucida (strain TAC 125).
